Pathway figure: Metabolic engineering of Escherichia coli for biosynthesis of B‐nicotinamide mononucleotide from nicotinamide
Paper: Metabolic engineering of Escherichia coli for biosynthesis of β‐nicotinamide mononucleotide from nicotinamide. Yang Liu, et al. Microb Biotechnol. 2021 Nov;14(6):2581-2591. PMC8601175, F1

Caption: The metabolism of NMN production and consumption in E. coli strain.Salvage pathway of nucleotides was indicated in blue squares. NAD synthesis pathway was indicated in green squares. The red arrow represents integrated exogenous pathway; the green arrow represents endogenous enhanced pathway; the grey arrow represents endogenous deleted pathway.G6P, glucose 6‐phosphate; 6PGL, gluconolactone 6‐phosphate; 6PG, glucosamine 6‐phosphate; Ru5P, ribulose 5‐phosphate; R5P, ribose 5‐phosphate; PRPP, phosphoribosyl pyrophosphate; NAM, nicotinamide; NMN, nicotinamide mononucleotide; NaMN, nicotinic acid mononucleotide; NAD, nicotinamide adenine dinucleotide; NR, nicotinamide riboside; ATP, adenosine triphosphate; ADP, adenosine diphosphate; AMP, adenosine monophosphate; Ade, adenine; Ado, adenosine; NADPH, nicotinamide adenine dinucleotide phosphate; NADP+, nicotinamide adenosine dinucleotide; zwf, glucose 6‐phosphate dehydrogenase; pgi, glucose 6‐phosphate isomerase; pgl, 6‐phosphogluconolactonase; gnd, 6‐phosphogluconate dehydrogenase; rpiA.B ribose‐5‐phosphate isomerase A,B; prs, ribose‐phosphate diphosphokinase; nampT, nicotinamide phosphoribosyltransferase; pncC, NMN aminohydrolase; nadR, NMN adenylyltransferase; amn, AMP nucleosidase; ado1, adenosine kinase (exist in Saccharomyces cerevisiae); cobB, protein‐lysine deacetylase; deoD, purine nucleoside phosphorylase; superscript ex, extracellular.
